Organism: Homo sapiens
Source: DisGeNet, disease

Members (3):
1. ATIC, LCA5, RPE65

Category: Blindness, Monocular